MetaCyc pathway: VTC2 cycle

2 reactions in ModelSEED biochemistry, ordered through shared intermediates.

1. rxn00643 | GDP-mannose 3,5-epimerase | GDP-mannose <=> GDP-L-galactose | EC 5.1.3.18; dG'0 0.4 +/- 0.0 kcal/mol (openTECR)
2. rxn26759 | RXN4FS-12.c | D-Mannose1-phosphate + GDP-L-galactose <=> GDP-mannose + alpha-L-galactose-1-phosphate

Classes: Sugar Degradation; Carbohydrate Degradation; Degradation/Utilization/Assimilation